An enzyme

Reaction
- (1) D-glutamine + D-glutamate = NH3 + gamma-D-glutamyl-D-glutamate
- (2) L(or D)-glutamine + (gamma-D-glutamyl)n-[peptide] = NH3 + (gamma-D-glutamyl)n+1-[peptide]

Reactions in KEGG
- L-Glutamine + D-Glutamyl-peptide <=> Ammonia + 5-L-Glutamyl-D-glutamyl-peptide (R04011)
- D-Glutamine + D-Glutamyl-peptide <=> Ammonia + 5-D-Glutamyl-D-glutamyl-peptide (R04012)

Substrates
- D-glutamine; D-glutamate; L-glutamine; (gamma-D-glutamyl)n-[peptide]

Products
- NH3; gamma-D-glutamyl-D-glutamate; (gamma-D-glutamyl)n+1-[peptide]

Pathways
- D-Amino acid metabolism (map00470)

Name of this enzyme: D-glutamyltransferase
EC 2.3.2.1
Class: Transferases > Acyltransferases > Aminoacyltransferases
Systematic name: glutamine:D-glutamyl-peptide 5-glutamyltransferase
Also called: D-glutamyl transpeptidase; D-gamma-glutamyl transpeptidase

Comment
- The enzyme catalyses two reactions. The first is the transfer of a glutamyl residue from L- or D-glutamine to D-glutamate via a gamma linkage, forming gamma-glutamyl-D-glutamate, and the second is the transfer of additional glutamyl residues to the peptide, extending the polypeptide chain.

History
- EC 2.3.2.1 created 1961, modified 1976, modified 2013

References
- WILLIAMS WJ and THORNE CB. Biosynthesis of glutamyl peptides from glutamine by a transfer reaction. J Biol Chem 210:203-17 (1954) PMID:13201582
- WILLIAMS WJ et al. Further studies on the biosynthesis of gamma-glutamyl peptides by transfer reactions. J Biol Chem 212:427-38 (1955) PMID:13233245
